Phthalylamide (cpd03810) in ModelSEED biochemistry

formula C8H5NO3R, charge -1, mass 164.0; SMILES *NC(=O)c1ccccc1C(=O)[O-]

Synonyms: Phthalyl (N substituted) amide; a phtalamide

KEGG C06374; ChEBI 65295

Consumed in:
- H2O + Phthalylamide <=> Phthalate + Substituted amine (rxn03503, EC 3.5.1.79)
- H2O + Phthalylamide <=> Phthalate + Aralkylamine (rxn49199)